Relations of Homo sapiens HIGD1C in Comparative Toxicogenomics Database, through Pathway Commons

HIGD1C is affected by valproic acid [PMID 29154799].